Set: ATIAS_PATHOGEN_NETWORK_CLUSTER_3
Species: Arabidopsis thaliana
Database: PlantGSEA
Description: Enriched GO terms:kinase activity from  Atias et al. BMC Syst Biol. 2009; 3: 86
Collection: other

Genes (61):
AT1G10340, AT1G22890, AT1G28280, AT1G31130, AT1G51890, AT1G52200, AT1G56060, AT1G62422, AT1G77500, AT2G23450, AT2G24360, AT2G26190, AT2G38870, AT3G28480, AT3G47540, AT3G49350, AT3G60540, AT4G12070, AT4G14420, AT4G26910, AT4G34150, AT4G37080, AT5G11000, AT5G12890, AT5G24810,
AT5G38900, AT5G47070, AT5G63680, ATBFRUCT1, BETA-UP, BI1, CBP60G, CES101, CRCK2, CRK3, CRK4, CST, DRT100, EDS5, ERD6, FAB1D, FC1, GSR 1, HSF4, IDH2, LACS4, LECRKA4.1, LHT1, LTP, NAC062,
NAK, PAO5, PDIL1-2, PUX2, RHF2A, SDF2, TCH3, TCP2, UTR2, UTR3, XLG2
